Pathway figure: Differential response of Streptococcus mutans towards friend and foe in mixed-species cultures
Paper: Differential response of Streptococcus mutans towards friend and foe in mixed-species cultures. Jinman Liu, et al. Microbiology. 2011 Sep;157(Pt 9):2433-2444. PMC3352174, Fig. 3
Text mining of the figure suggests these Homo sapiens genes: PAEP

Caption: Proposed pathways upregulated in the S. mutans+S. gordonii mixed cultures. Genes in bold type are upregulated in the mixed culture; genes in plain type exist in the S. mutans genome, but were not upregulated in the microarray. The pathways are proposed based on the Kyoto Encyclopedia of Genes and Genomes (KEGG) pathway database (http://www.genome.jp/kegg/pathway.html#energy).
